Ortholog: scaffold protein FimL
KEGG ortholog K27041
Symbol: fimL

## Functional classification
* KEGG Orthology (KO) > Brite Hierarchies > Protein families: signaling and cellular processes > Secretion system
* Secretion system > Type II secretion system > Pilin secretion/fimbrial assembly protein

## Genes in model organisms
* Pseudomonas aeruginosa PAO1: fimL

## References
* Inclan YF et al. FimL regulates cAMP synthesis in Pseudomonas aeruginosa. PLoS One 6:e15867 (2011) doi:10.1371/journal.pone.0015867
* Inclan YF et al. A scaffold protein connects type IV pili with the Chp chemosensory system to mediate activation of virulence signaling in Pseudomonas aeruginosa. Mol Microbiol 101:590-605 (2016) doi:10.1111/mmi.13410
